Pathway figure: Proposed pathways for n-propanol-feed methane production (A) and key functional genes abundance changes in digestion process based on metagenomics analysis (B)
Paper: Interspecies electron transfer as one of key drivers of methanogenic consortia succession within quorum sensing regulation. Shunan Zhao, et al. ISME Commun. 2025 Jan;5(1). PMC12503159, F5

Caption: Proposed pathways for n-propanol-feed methane production (A) and key functional genes abundance changes in digestion process based on metagenomics analysis (B). Note: The bubble chart of key functional genes abundance involved in alcohol degradation, MMC, HDP pathway, BOP, SAO, carbon dioxide reduction, acetate decarboxylation, and common methanogensis based on log2(fold change). Results exhibit the independent triplicates. “△” symbol represents redox intermediates participated reactions (Table S9)
